bafilomycin A
Sus scrofa, Comparative Toxicogenomics Database, MeSH C057620

Interactions in context:
- bafilomycin A inhibits the reaction [Cadmium Chloride results in decreased expression of CLIC5 protein] (PMID 20576581)
- bafilomycin A inhibits the reaction [Cadmium Chloride results in decreased expression of LRP2 protein] (PMID 20576581)
